SynGO synapse annotation of Dlg4
Organism: Rattus norvegicus
Type: Gene Ontology causal activity model
Rationale: This paper combines immunolabeling with EM tomography to show that in cultured hippocampal neurons the "the orthogonal molecular scaffold constructed from PSD-95-containing vertical filaments and their associated horizontal elements is essential for sustaining the three-dimensional molecular organization of the PSD." Fig.3: "Patchy loss at the PSD correlates with PSD-95 knockdown" Cultured hippocampal neurons expressing PSD-95 shRNA showed loss of patches of material in from the PSD, thinning and shortening of the PSD compared to control cells. Fig. 4: "Knockdown of PSD-95 results in patchy loss of vertical filaments along with other components of the PSD." Table 1, Fig. 4C, 4F, 5G: "The number of AMPAR-type structures in the peripheral zones decreased significantly" following PSD-95 knockdown. NMDAR structures were largely unaffected in knockdown neurons (Fig. 5C, 5G). Fig. 5F, 6: Horizontal elements were less frequent in peripheral zones of the PSD following PSD-95 knockdown. In these regions, they contacted vertical elements that were not attached to major membrane structures and occurred in regions of patchy PSD loss. Horizontal elements appeared as filaments and more complex shapes, "indicating a heterogenous molecular population." Fig.2F-G: Validation of shRNA knockdown of PSD95 in hippocampal cultures by western blot. Fig.2B-C: Validation of shRNA knockdown of PSD95 in hippocampal cultures by immunostaining.. Experimental description: Dissociated hippocampal cultures, transfection, and lentivirus infection: Dissociated rat hippocampal neurons (embryonic day 20, both male and female)... PSD-95-EYFP construct. Rat PSD-95 cDNA (NM_019621) was cloned by PCR...

Annotated activities:
1. structural constituent of postsynaptic density, enabled by Dlg4 [RNAi, cell-based assay, confocal microscopy, electron microscopy, immunodetection assay: PMID 21525273]
   occurs in: glutamatergic synapse (part of hippocampal formation) [PMID 21525273]

Gene products: Dlg4